Organism: Homo sapiens
Source: CollecTRI2 (part 6 of 7)
Regulator class: DNA-binding transcription factor
Content: signed links from curated resources and from text mining of abstracts (ExTRI2); counts in brackets are statements of an increase or a decrease

Activated targets, continued:
- XIAP (X-linked inhibitor of apoptosis): ExTRI2 (101 up, 14 down); PMID 18983820, 11139394, 18978816, 23423712, 17464322, 16157589, 17463171, 18761050 and 171 more
- XRCC5: ExTRI2 (6 up, 0 down); PMID 12324457, 31473257, 17031478, 33979621
- XRCC6: ExTRI2 (6 up, 0 down); PMID 12324457, 17031478, 31473257, 21908405
- YBX1: ExTRI2 (4 up, 1 down); PMID 27922666, 31153975, 28672959
- YBX3: ExTRI2 (2 up, 0 down); PMID 27588122
- YTHDF2: ExTRI2 (3 up, 0 down); PMID 37236197, 37478827, 35120571, 30875984
- YWHAG (tyrosine 3-monooxygenase/tryptophan 5-monooxygenase activation protein gamma): ExTRI2 (3 up, 0 down); PMID 23851690
- YWHAH: ExTRI2 (2 up, 0 down); PMID 30572915
- YWHAZ: ExTRI2 (2 up, 0 down); PMID 17409430, 12640121
- YY1: ExTRI2 (15 up, 3 down); PMID 21169469, 23246440, 26292095, 23874387, 24469401, 34061447, 33040438, 16784892 and 13 more
- ZAP70: ExTRI2; PMID 10574981
- ZBP1: ExTRI2; PMID 26648291
- ZC3H12A: ExTRI2 (3 up, 0 down); PMID 28377026, 19747262, 24270572, 26399696
- ZC3H12D: ExTRI2; PMID 22036805
- ZC3HAV1: ExTRI2; PMID 34274364
- ZEB1 (zinc finger E-box binding homeobox 1): ExTRI2 (15 up, 3 down); PMID 23318438, 26045995, 30561520, 37737908, 30727918, 23185316, 31818638, 21389093 and 11 more
- ZEB2: ExTRI2 (7 up, 2 down); PMID 28107418, 23185316, 30610554, 21389093, 17823118, 23935876, 19424592, 34421621 and 3 more
- ZFP36: ExTRI2 (10 up, 2 down); PMID 23212617, 28287161, 19925787, 19435930, 22437419, 19654331, 30420441
- ZNF202: ExTRI2; PMID 26922321, 22498566
- ZNF580: ExTRI2 (3 up, 0 down); PMID 21830064

Repressed targets (533):
- A4GALT: ExTRI2 (1 up, 1 down); PMID 16100442
- AANAT (aralkylamine N-acetyltransferase): ExTRI2 (3 up, 1 down); PMID 23284853, 31356684, 26887983
- ABCA1: ExTRI2 (11 up, 14 down); PMID 16492740, 24953492, 26922321, 17135302, 22498566, 29653102, 20103810, 31635197 and 14 more
- ABCB11: ExTRI2; PMID 29643332, 37173326
- ABCC5 (ATP binding cassette subfamily C member 5): ExTRI2; PMID 22942241
- ABCE1: ExTRI2; PMID 30455394
- ABCG1: ExTRI2 (1 up, 3 down); PMID 18583231, 28801370
- ABCG5: ExTRI2; PMID 34310734
- ACAN (aggrecan): ExTRI2 (1 up, 4 down); PMID 25494317, 33531032, 30367520, 26438479, 37343369, 35109750
- ACE: ExTRI2 (4 up, 1 down); PMID 26699146, 33490164
- ACSL4 (acyl-CoA synthetase long chain family member 4): ExTRI2 (1 up, 1 down); PMID 38056575, 38034017
- ADAMTS18: ExTRI2; PMID 33997938, 28503860
- ADRA1A: ExTRI2 (0 up, 2 down); PMID 18028103
- AFP: ExTRI2 (3 up, 1 down); PMID 28970114, 36591565, 15466196, 26515460
- ALB: ExTRI2; PMID 27546535
- ALPI: ExTRI2 (1 up, 1 down); PMID 10454539, 18780829, 12874830
- ANK3: ExTRI2 (0 up, 2 down); PMID 28181483
- ANKH: ExTRI2 (0 up, 4 down); PMID 22437419
- ANKRD1: ExTRI2 (2 up, 1 down); PMID 22085644, 15805281
- AOC3 (amine oxidase copper containing 3): ExTRI2; PMID 35174543
- APAF1: ExTRI2 (0 up, 2 down); PMID 26183023, 24143232
- APBA2: ExTRI2; PMID 10777610
- APBB1: ExTRI2; PMID 12653567
- APH1A: ExTRI2; PMID 22654105
- APLNR: ExTRI2; PMID 32015687
- APOA1: ExTRI2 (4 up, 13 down); PMID 30012475, 12882972, 19041816, 31842455, 32820707, 32708494, 34903152, 29442267 and 2 more
- APOC3: ExTRI2 (2 up, 3 down); PMID 16771709, 8036173, 11229886, 31912930, 37902017
- APOE: ExTRI2 (1 up, 8 down); PMID 26981206, 15893602, 32203807, 25899745, 17553793, 18467438, 15181251, 18678613
- AQP11: ExTRI2; PMID 27763558
- AQP2: ExTRI2, NTNU Curated (3 up, 4 down); PMID 18703515, 19828675, 19244407, 27980322, 30009821, 24466344
- AQP3: ExTRI2 (3 up, 3 down); PMID 29038361, 32774435, 29129744, 27763558, 19619514
- AQP5: ExTRI2 (4 up, 16 down); PMID 11279049, 31811204, 29083535, 25847253, 29104484, 20522648, 26537593, 25878490 and 7 more
- AQP7: ExTRI2; PMID 27763558
- ARHGEF3: ExTRI2; PMID 23625948
- ARRB1: ExTRI2 (3 up, 2 down); PMID 29485902
- ARRB2: ExTRI2; PMID 34194560
- ASS1: ExTRI2 (1 up, 2 down); PMID 17496212, 15820746, 26731042
- ATP2A2: ExTRI2 (0 up, 2 down); PMID 33589793, 25008120
- AVPR2: ExTRI2; PMID 19828675
- BAG2: ExTRI2 (0 up, 2 down); PMID 25985852
- BAMBI: ExTRI2 (1 up, 5 down); PMID 17952090, 24448807, 35101388, 38099498, 29424488
- BANF1: ExTRI2; PMID 37855526
- BCL11B: ExTRI2 (0 up, 2 down); PMID 32203192
- BCL2L11: ExTRI2 (4 up, 6 down); PMID 29565269, 26768725, 20067466, 23043547, 30353128, 20705940, 26124677, 21525290 and 3 more
- BCL6: ExTRI2 (1 up, 1 down); PMID 17785208, 17785200, 25244079, 34910106, 25280001
- BGLAP: ExTRI2 (2 up, 5 down); PMID 26179215, 34358809, 27401008, 22738794, 29753717, 22441665
- BHMT: ExTRI2 (0 up, 2 down); PMID 16953798
- BLNK: ExTRI2; PMID 18245482, 29144032
- BLVRA: NTNU Curated; PMID 20410444
- BMAL1: ExTRI2 (0 up, 2 down); PMID 34481895, 32078488
- BMF: ExTRI2 (0 up, 2 down); PMID 26455434, 32477831
- BMPER: ExTRI2; PMID 21900199
- BMPR2: ExTRI2 (0 up, 2 down); PMID 33106824, 28755990
- BNIP3: ExTRI2 (2 up, 25 down); PMID 23395931, 33388412, 16344406, 17082476, 19088195, 21293853, 31566215, 27886395 and 4 more
- BRMS1: ExTRI2; PMID 15867352
- CA9: ExTRI2 (2 up, 4 down); PMID 27431580, 29248440, 17912235, 34034094, 36707625, 28929255
- CACNA1C: ExTRI2 (0 up, 2 down); PMID 33911193, 33589793
- CAPNS1: ExTRI2 (4 up, 1 down); PMID 20419804, 22355367, 34118141
- CARD9: ExTRI2; PMID 34769321
- CASP7 (caspase 7): ExTRI2; PMID 22340043
- CAV2: ExTRI2; PMID 30707892
- CAV3: ExTRI2; PMID 30707892
- CBL: ExTRI2 (1 up, 1 down); PMID 36961449, 20011623
- CBLB (Cbl proto-oncogene B): ExTRI2 (1 up, 7 down); PMID 25762784, 29972257, 36961449
- CCNG1: ExTRI2; PMID 32114412
- CD27: ExTRI2; PMID 35021606, 19723087
- CD276: ExTRI2 (1 up, 1 down); PMID 18547648, 33492448
- CD4: ExTRI2 (0 up, 2 down); PMID 21666058
- CD7: ExTRI2 (2 up, 1 down); PMID 18355446, 19937140
- CD70: ExTRI2; PMID 34117815
- CD82 (CD82 molecule): ExTRI2 (3 up, 4 down); PMID 34503110, 21454613, 11212267, 11279141, 12150997, 16260083
- CD99: ExTRI2 (1 up, 5 down); PMID 11369656, 22083306, 12774919
- CDH1: ExTRI2 (8 up, 54 down); PMID 27855404, 16862183, 36852808, 20683022, 23670240, 32000730, 35014673, 24115825 and 49 more
- CDK5R1: ExTRI2 (1 up, 1 down); PMID 19049962
- CDK5RAP3: ExTRI2 (0 up, 2 down); PMID 31829413
- CDKN1B: ExTRI2 (3 up, 5 down); PMID 19038492, 22856547, 15100294, 26056802, 19447221, 30726934, 36155410, 18566599
- CDKN2B: ExTRI2 (1 up, 1 down); PMID 21790895, 25015109
- CES1: ExTRI2 (1 up, 1 down); PMID 34217990, 33878036, 35252551
- CES2 (carboxylesterase 2): ExTRI2; PMID 21237253
- CETP: ExTRI2 (1 up, 1 down); PMID 22056562
- CFH: ExTRI2 (0 up, 3 down); PMID 19540598, 18801740, 22302353, 25805734
- CHRNA7: NTNU Curated; PMID 20926142
- CIDEA: ExTRI2; PMID 27551468, 18607384
- CIRBP: ExTRI2; PMID 28955803
- CLDN5: ExTRI2 (1 up, 6 down); PMID 22138107, 22310643, 25816133, 27504984, 15815581, 23505411
- CLEC10A: ExTRI2 (1 up, 1 down); PMID 17342418, 22593154
- CLEC2D: ExTRI2; PMID 36300111
- CLEC7A: ExTRI2; PMID 28674449
- CLOCK: ExTRI2 (0 up, 4 down); PMID 34807912, 30366905, 30382078
- COL17A1: ExTRI2; PMID 28351660
- COL1A1: ExTRI2 (0 up, 8 down); PMID 22139845, 22673730, 26655640, 31797546, 30972168
- COL2A1: ExTRI2 (1 up, 2 down); PMID 23618358, 19022820, 18044710
- COMMD1: ExTRI2; PMID 25520503
- COMT: ExTRI2 (0 up, 4 down); PMID 26187567, 19291302
- CPNE1: ExTRI2; PMID 34977878
- CRIP2: ExTRI2 (1 up, 1 down); PMID 21540330, 26934316
- CRMP1: ExTRI2; PMID 36317060
- CSN2 (casein beta): ExTRI2 (1 up, 4 down); PMID 10834938, 12596040, 10959420, 14976147, 15016959
- CSNK1A1: ExTRI2; PMID 33145778
- CSNK2A2: ExTRI2 (1 up, 1 down); PMID 10849443, 19027835
- CST7: ExTRI2; PMID 11279141
- CUEDC2: ExTRI2; PMID 34257080
- CX3CR1: ExTRI2 (5 up, 7 down); PMID 24862326, 23026294, 22941344, 27084772, 31138231, 32686027, 22815945
- CYLD (CYLD lysine 63 deubiquitinase): ExTRI2 (5 up, 4 down); PMID 15226292, 30269739, 31852310, 24495516, 25907801, 32228251, 27391066, 19046922 and 4 more
- CYP11A1: ExTRI2; PMID 24570488
- CYP1A1: ExTRI2 (1 up, 6 down); PMID 19275551, 20132803, 18078826, 11470802, 34171359, 30980910, 31682781
- CYP1A2 (cytochrome P450 family 1 subfamily A member 2): ExTRI2 (0 up, 6 down); PMID 34031539, 36775544, 19002106
- CYP21A2: ExTRI2 (0 up, 2 down); PMID 19002106, 24413062
- CYP2A13: ExTRI2 (1 up, 2 down); PMID 36583631, 23884085, 30478833
- CYP2D6: ExTRI2; PMID 37833431
- CYP2E1: ExTRI2 (1 up, 1 down); PMID 19275551, 36997055, 19002106
- CYP3A4: ExTRI2 (4 up, 15 down); PMID 34031539, 36775544, 31280915, 30312753, 16608838, 30848264, 24739263, 19002106 and 4 more
- CYP4F11 (cytochrome P450 family 4 subfamily F member 11): ExTRI2 (0 up, 5 down); PMID 22011441, 33310663
- CYP4F3: ExTRI2 (0 up, 3 down); PMID 36899906, 35947545, 16841097, 21703360
- CYP7A1 (cytochrome P450 family 7 subfamily A member 1): ExTRI2; PMID 33132196
- DAPK1: ExTRI2 (1 up, 2 down); PMID 22096027, 21353277
- DBP: ExTRI2; PMID 22894897
- DCTN6: ExTRI2; PMID 27711077
- DDIT3: ExTRI2 (2 up, 9 down); PMID 11360202, 17927985, 20424162, 30770792, 17912235, 21667023, 37858840, 12640121 and 3 more
- DEPDC1: ExTRI2; PMID 29963168, 28555424
- DEPTOR: ExTRI2 (0 up, 2 down); PMID 27179948
- DES: ExTRI2 (1 up, 1 down); PMID 31811410, 8417364
- DIO1: ExTRI2 (1 up, 5 down); PMID 25944909, 10930442, 26996367
- DLG4: ExTRI2; PMID 21471377, 32492450
- DMC1 (DNA meiotic recombinase 1): ExTRI2; PMID 30201439
- DNAH8: ExTRI2 (4 up, 4 down); PMID 18348163, 31393950, 22271589, 31502430, 24819540, 12957788, 27501354
- DOT1L: ExTRI2; PMID 26214134
- DSC1: ExTRI2; PMID 37620794
- DSP: ExTRI2; PMID 16862183
- DSPP: ExTRI2 (2 up, 1 down); PMID 35485233, 24024985
- DUSP4: ExTRI2; PMID 23812841
- DUSP6: ExTRI2; PMID 22178882
- E2F1 (E2F transcription factor 1): ExTRI2 (2 up, 3 down); PMID 23237561, 26850372, 34125448, 21625432, 17707233, 25628919, 9722600
- ECM1: ExTRI2 (1 up, 1 down); PMID 36145166
- EEF2K: ExTRI2; PMID 31636182
- EFEMP1: ExTRI2 (3 up, 1 down); PMID 32707048, 25987128, 28414309
- EIF2AK3: ExTRI2 (1 up, 1 down); PMID 25142612, 27863427
- EIF4EBP1: ExTRI2; PMID 29913235, 16928772, 21799944
- ELAVL1: ExTRI2 (3 up, 1 down); PMID 29285201, 37667861, 18824170
- ELN: ExTRI2 (1 up, 1 down); PMID 15814588, 25752195, 8552187
- EPCAM: ExTRI2 (1 up, 3 down); PMID 36428553, 25893293, 11505407, 12926061
- EPHB3: ExTRI2; PMID 35582627
- EPO (erythropoietin): ExTRI2 (4 up, 7 down); PMID 12482504, 12223449, 16684536, 17998055, 28744650, 23533599, 30108502, 15468961 and 1 more
- ERAL1 (Era like 12S mitochondrial rRNA chaperone 1): ExTRI2; PMID 19584059
- ERBIN: ExTRI2 (1 up, 1 down); PMID 32963622
- ESR1: ExTRI2, GEREDB (3 up, 8 down); PMID 19433448, 25450861, 23829885, 35790443, 19584059, 29753772, 25752574, 17700572 and 3 more
- ESRRA: ExTRI2; PMID 21625432
- ESRRB: ExTRI2; PMID 20978184
- F2R: ExTRI2 (1 up, 1 down); PMID 19723087, 32200667
- F5: ExTRI2; PMID 27546535
- FAF1: ExTRI2 (2 up, 2 down); PMID 24810049, 28030825, 17046979, 19223589
- FAS-AS1: ExTRI2; PMID 27067490
- FBLN1: ExTRI2 (1 up, 1 down); PMID 32640908, 23027620
- FBLN5: ExTRI2; PMID 27181406
- FBP1: ExTRI2 (0 up, 6 down); PMID 19881551, 36900384, 32439898
- FBXW7 (F-box and WD repeat domain containing 7): ExTRI2; PMID 30783083, 32953795
- FCGR2A: ExTRI2; PMID 35739102
- FCGRT: ExTRI2 (1 up, 1 down); PMID 36602596, 17709515
- FFAR4: ExTRI2; PMID 27881903, 33880584
- FGF10: ExTRI2 (0 up, 11 down); PMID 20861353, 23558680
- FGF21 (fibroblast growth factor 21): ExTRI2 (3 up, 2 down); PMID 31648561, 29699061, 35293599, 32736697
- FLG: ExTRI2 (2 up, 4 down); PMID 33841016, 28347830, 34691014, 27313009, 33450637
- FLT1: ExTRI2 (1 up, 1 down); PMID 23902770, 29845261
- FNDC3B: ExTRI2; PMID 19472311
- FOSL1: ExTRI2 (3 up, 1 down); PMID 27286066, 19448637, 20703218
- FOXA2: ExTRI2; PMID 38084145
- FOXD3 (forkhead box D3): ExTRI2 (0 up, 2 down); PMID 19666576, 19901553
- FOXO1 (forkhead box O1): ExTRI2 (1 up, 3 down); PMID 31095939, 22312433, 36929740, 26153519, 26700816
- FOXO3: ExTRI2 (1 up, 4 down); PMID 37188001, 28115715, 27091996, 16928772, 34455406, 24603988, 36445360, 28031321 and 1 more
- FOXP1: ExTRI2 (0 up, 2 down); PMID 32386462, 30213873, 25844669
- FPGS: ExTRI2; PMID 32587478
- FPR2: ExTRI2 (1 up, 1 down); PMID 29312335, 35018584
- FXR1: ExTRI2; PMID 30402866
- G6PC1: NTNU Curated (0 up, 2 down); PMID 15167811
- GADD45A (growth arrest and DNA damage inducible alpha): ExTRI2 (5 up, 6 down); PMID 16283526, 25359525, 11429707, 11150309, 23114628, 20025601, 15721278, 26441517 and 5 more
- GADD45G: ExTRI2 (0 up, 2 down); PMID 23681230, 12932304
- GAPDH: ExTRI2; PMID 26059504
- GAS6: ExTRI2; PMID 31903163
- GAST: ExTRI2 (1 up, 3 down); PMID 24009751, 16081638, 19166966, 10706730
- GBE1: ExTRI2; PMID 32439898
- GCK: ExTRI2; PMID 31095939
- GCLM: ExTRI2 (1 up, 2 down); PMID 20159942, 33565572, 33424997
- GDE1: ExTRI2 (0 up, 4 down); PMID 21081469, 29044221, 29422113
- GDF5: ExTRI2 (3 up, 1 down); PMID 25223801, 28514714
- GDNF: ExTRI2 (1 up, 3 down); PMID 33314792, 11072069, 17982885, 23301037
- GFI1: ExTRI2; PMID 33157351
- GHRL: ExTRI2 (0 up, 4 down); PMID 29694505, 34125448
- GJA1: ExTRI2 (6 up, 5 down); PMID 22564436, 18297686, 32176265, 20110337, 25342173, 16958087, 24371460, 31110245 and 3 more
- GLUL: ExTRI2; PMID 35344214
- GNPAT: ExTRI2 (0 up, 3 down); PMID 28292831
- GNRH1: ExTRI2 (1 up, 9 down); PMID 32168098, 33165202, 32658125, 25554578, 37118330, 23636330, 24158306
- GPD1L: ExTRI2; PMID 25341039
- GPR34: ExTRI2; PMID 26851221
- GPR39: ExTRI2; PMID 34743948
- GPRC5A: ExTRI2 (0 up, 5 down); PMID 36413416, 34553078
- GPX1: ExTRI2 (2 up, 4 down); PMID 31032363, 25356106, 26782341, 21544513, 37047782
- GRK5: ExTRI2; PMID 22389501, 30662593, 23485819
- GSDMD: ExTRI2 (1 up, 1 down); PMID 36384204, 36925932
- GSK3B: ExTRI2 (1 up, 2 down); PMID 22290291, 33648290, 27302922, 29706964, 19779850
- HBE1: ExTRI2 (1 up, 1 down); PMID 11942414, 15483747
- HBZ: ExTRI2; PMID 10205175
- HCK: ExTRI2 (2 up, 1 down); PMID 31935288
- HDAC6: ExTRI2 (1 up, 1 down); PMID 23402884, 25817558
- HDAC9: ExTRI2 (1 up, 1 down); PMID 25661379, 26776669
- HES1: ExTRI2 (6 up, 5 down); PMID 20515776, 11884528, 19914905, 27684192, 17876798, 28122586, 33314792, 26431276 and 2 more
- HEY1: ExTRI2; PMID 26431276
- HHEX: ExTRI2; PMID 14645512
- HHLA2: ExTRI2; PMID 37210768
- HLF: ExTRI2; PMID 32289442
- HMGCR (3-hydroxy-3-methylglutaryl-CoA reductase): ExTRI2 (1 up, 3 down); PMID 26825354, 19095962, 26208883, 34626855
- HNF1A: ExTRI2; PMID 26221053, 34658787, 36463340, 33093650
- HNF1B: ExTRI2 (1 up, 1 down); PMID 26030369, 28285191
- HNF4A: ExTRI2 (2 up, 5 down); PMID 22301786, 26870992, 17950943, 24752868
- HOOK3: ExTRI2; PMID 36974922
- HOXA-AS2: ExTRI2; PMID 30658190
- HOXA1: ExTRI2; PMID 31934137
- HOXA9: ExTRI2 (0 up, 7 down); PMID 28723696, 23448971, 18068911, 33882503
- HRH4 (histamine receptor H4): ExTRI2; PMID 20008488
- HRK: ExTRI2; PMID 23764004
- HSD11B2: ExTRI2; PMID 15659537
- HSF1: ExTRI2 (1 up, 2 down); PMID 22490544, 9632711, 14502236
- HSP90B2P (heat shock protein 90 beta family member 2, pseudogene): ExTRI2; PMID 22490544, 9632711
- HSPA1B: ExTRI2 (3 up, 3 down); PMID 21439970, 23340653, 27524398, 32018209, 23836405, 22948204
- IBSP: ExTRI2; PMID 15516323, 29753717
- IDH1: ExTRI2; PMID 28400269, 30488444
- IFNGR1: ExTRI2 (1 up, 1 down); PMID 16426148, 31793076
- IGF1: ExTRI2 (6 up, 5 down); PMID 33886620, 36120949, 21592969, 18719026, 34663724, 29483920, 21062912
- IGFBP6: ExTRI2 (0 up, 2 down); PMID 18982452
- IL17RD: ExTRI2; PMID 30862497
- IL24 (interleukin 24): ExTRI2 (2 up, 1 down); PMID 24211183, 29749438
- IL33R: ExTRI2; PMID 31812341
- ILK: ExTRI2 (3 up, 1 down); PMID 19334037, 26837762, 26905583, 25398317
- ING4: ExTRI2 (0 up, 2 down); PMID 19775294, 21056991
- INPP5D: ExTRI2 (0 up, 2 down); PMID 19047050, 22509484
- INS: ExTRI2 (0 up, 2 down); PMID 22558381, 26306596, 32771559
- IQGAP1: ExTRI2 (1 up, 2 down); PMID 25684348, 33743313
- IRAK3: ExTRI2 (2 up, 2 down); PMID 22928050, 17558906, 19561104, 28088611
- IRF3: ExTRI2 (1 up, 1 down); PMID 34350857, 17468758
- IRS1: ExTRI2 (1 up, 4 down); PMID 35320949, 26843885, 31060494, 31981662, 28987000
- ITCH: ExTRI2 (1 up, 2 down); PMID 28298321, 23782702, 25815880, 28439030
- ITGA2B: ExTRI2 (1 up, 1 down); PMID 24730061, 21454454
- ITGA6: ExTRI2; PMID 26013602
- IVL: ExTRI2 (1 up, 1 down); PMID 16140218, 23528210
- KCNIP2: ExTRI2 (0 up, 2 down); PMID 33911193, 30760025, 26175853
- KCNMB1: ExTRI2; PMID 24570002
- KCNN3 (potassium calcium-activated channel subfamily N member 3): ExTRI2 (0 up, 2 down); PMID 31415760
- KDM1A: ExTRI2; PMID 33367935
- KDM2A: ExTRI2 (1 up, 1 down); PMID 20080798, 22684508
- KISS1: ExTRI2; PMID 26607092
- KL: ExTRI2 (3 up, 16 down); PMID 29131380, 27760772, 21719790, 24386260, 27779100, 30612312, 21389697, 34274652 and 4 more
- KLB: ExTRI2 (0 up, 3 down); PMID 29699061, 26670488, 36373585
- KLF2: ExTRI2 (0 up, 3 down); PMID 15988006, 32079517, 37539239
- KLF5: ExTRI2; PMID 30879099, 16102021
- KRT15: ExTRI2; PMID 15060141
- KRT32: ExTRI2 (0 up, 2 down); PMID 12372765
- LAMP3: ExTRI2; PMID 27697285
- LBH: ExTRI2; PMID 25557837
- LDLR: ExTRI2 (1 up, 4 down); PMID 33760160, 29262615, 31095939, 25142612, 24594319, 32685494
- LILRB1: ExTRI2; PMID 26261179, 30728051
- LINC00526 (long independently transcribed non-coding RNA 526): ExTRI2; PMID 31240814
- LINC01140: ExTRI2; PMID 31748847
- LRP1: ExTRI2 (2 up, 3 down); PMID 27931217, 32400857, 33246059, 24440681
- LRRFIP1: ExTRI2 (1 up, 1 down); PMID 33882503, 19559015
- LTBR: ExTRI2 (2 up, 2 down); PMID 25369740, 31065023, 33194960, 27182285
- LTC4S: ExTRI2 (1 up, 2 down); PMID 12574384, 19087874
- LYL1: ExTRI2; PMID 36119114
- MALT1: ExTRI2 (3 up, 3 down); PMID 33482470, 19772915, 33802402, 19723087, 35309901, 33194960, 28286260
- MAP2K6 (mitogen-activated protein kinase kinase 6): ExTRI2; PMID 28941865
- MAP2K7 (mitogen-activated protein kinase kinase 7): ExTRI2 (1 up, 2 down); PMID 14743220, 34236649, 16267788, 29045468
- MAP3K1: ExTRI2 (0 up, 2 down); PMID 19723087, 33194960
- MAPK14: ExTRI2 (4 up, 4 down); PMID 35790443, 29758494, 23281704, 34934622, 20573801, 28962819, 29399695, 36577158 and 6 more
- MAPK3: ExTRI2 (1 up, 1 down); PMID 29758494, 19135439, 21343351
- MAPK8: ExTRI2 (19 up, 27 down); PMID 16341124, 22899934, 15755895, 12446776, 15026320, 34542891, 17384263, 16483929 and 31 more
- MAPK9: ExTRI2 (0 up, 2 down); PMID 12417721
- MAT1A: ExTRI2; PMID 32080887
- MC1R: ExTRI2; PMID 24701351
- MEF2C: ExTRI2; PMID 29320732
- MEG3: ExTRI2; PMID 28374914, 32057180
- MFGE8: ExTRI2; PMID 24645646
- MFN1: ExTRI2 (0 up, 2 down); PMID 31285364
- MGP: ExTRI2 (0 up, 5 down); PMID 22796540, 32979364
- MIR10A: ExTRI2 (2 up, 1 down); PMID 20118242, 31353963
- MIR1262: ExTRI2; PMID 37867436
- MIR1275: ExTRI2; PMID 28901460
- MIR1276: ExTRI2 (0 up, 4 down); PMID 32673666, 32225068, 24418602
- MIR1322: ExTRI2; PMID 34632963
- MIR144: ExTRI2; PMID 32492291
- MIR145: ExTRI2; PMID 30876463, 30586667
- MIR181D: ExTRI2 (0 up, 2 down); PMID 35462275
- MIR194-1: ExTRI2 (0 up, 2 down); PMID 32522221
- MIR200C: ExTRI2 (2 up, 1 down); PMID 23824089
- MIR203A: ExTRI2 (0 up, 3 down); PMID 29284791, 22205737, 31265948
- MIR223: ExTRI2 (1 up, 1 down); PMID 28295449, 26552919
- MIR23A: ExTRI2; PMID 22634383, 26540574
- MIR23B: ExTRI2 (0 up, 2 down); PMID 28035060
- MIR26A1 (microRNA 26a-1): ExTRI2 (1 up, 3 down); PMID 23254997, 26182366, 30756482
- MIR27B: ExTRI2 (1 up, 2 down); PMID 20131257, 29661829, 26244871
- MIR3178: ExTRI2; PMID 27493095
- MIR320A (microRNA 320a): ExTRI2 (1 up, 1 down); PMID 29062067, 32098696
- MIR34C: ExTRI2 (1 up, 1 down); PMID 32682816, 28130056
- MIR376C: ExTRI2 (1 up, 1 down); PMID 29441940
- MIR448: ExTRI2 (1 up, 2 down); PMID 33108349, 28342869, 20798686
- MIR4488: ExTRI2; PMID 32902737
- MIR488: ExTRI2; PMID 35343383
- MIR503HG: ExTRI2; PMID 35707534
- MIR506: ExTRI2 (0 up, 4 down); PMID 23717581, 28926924, 27065335
- MIR513B: ExTRI2; PMID 29891911
- MIR558: ExTRI2; PMID 23611898
- MIR98: ExTRI2 (0 up, 2 down); PMID 25277211, 26244871
- MIRLET7C: ExTRI2 (1 up, 2 down); PMID 32960786, 24704393
- MIRLET7D: ExTRI2; PMID 34440358
- MIRLET7I (microRNA let-7i): ExTRI2; PMID 17660297
- MITF: ExTRI2 (1 up, 4 down); PMID 28276104, 32673666, 24771846, 26824319
- MME: ExTRI2 (0 up, 3 down); PMID 20947507
- MPL (MPL proto-oncogene, thrombopoietin receptor): ExTRI2; PMID 30463008
- MRC1 (mannose receptor C-type 1): ExTRI2 (1 up, 1 down); PMID 36746295, 30084534, 38043934
- MRGPRF: ExTRI2; PMID 22933289
- MSH2: ExTRI2; PMID 27261510
- MUC17: ExTRI2 (0 up, 2 down); PMID 16737958, 36778111
- MYH6 (myosin heavy chain 6): ExTRI2; PMID 19620128
- MYO10 (myosin X): ExTRI2; PMID 25749519
- MYOCD: ExTRI2 (0 up, 10 down); PMID 30024594, 23702880, 25384061, 31838061, 18296632
- MYOD1: ExTRI2 (4 up, 16 down); PMID 20069545, 11009425, 15374962, 25580985, 21127072, 11847111, 14522944, 34619550 and 8 more
- NAF1: ExTRI2; PMID 15722553, 12965196
- NAIP: ExTRI2; PMID 20044205, 24970592
- NCOR1: ExTRI2; PMID 17876798
- NCOR2: ExTRI2; PMID 17876798
- NCSTN: ExTRI2 (0 up, 2 down); PMID 29899688, 22654105
- NDRG1: ExTRI2 (1 up, 1 down); PMID 25200670, 29161883, 37047218
- NKIRAS1: ExTRI2; PMID 34929253
- NKIRAS2: ExTRI2 (1 up, 2 down); PMID 30684592, 30078007, 20351193, 19843862
- NLK: ExTRI2; PMID 26503628, 36250966
- NME2: ExTRI2 (0 up, 2 down); PMID 25906011
- NOD1: ExTRI2 (3 up, 2 down); PMID 16757890, 19260860, 19723087, 20003503
- NPHS2: ExTRI2 (1 up, 1 down); PMID 31638199, 29115406
- NPNT: ExTRI2 (0 up, 2 down); PMID 21689636
- NQO1: ExTRI2 (4 up, 9 down); PMID 7857313, 18752316, 37638286, 26360102, 33565572, 9058597, 25585822, 36699607 and 4 more
- NR0B2: ExTRI2 (1 up, 1 down); PMID 28204833, 19864602
- NR1D1: ExTRI2 (0 up, 3 down); PMID 24252172, 33676046, 33055157
- NR1D2: ExTRI2; PMID 30366905
- NR1H3: ExTRI2 (1 up, 1 down); PMID 25475966, 25064633
- NR1H4: ExTRI2; PMID 26292095
- NR1I2: ExTRI2 (0 up, 8 down); PMID 19505191, 34217990, 30848264, 31490979, 18334180, 35280431, 31280915, 31581194 and 1 more
- NR1I3: ExTRI2 (0 up, 2 down); PMID 34217990, 15382119, 18334180
- NR3C1: ExTRI2 (5 up, 5 down); PMID 35028860, 11381138, 31182584, 9792627, 36811108, 20153803, 19906234, 21057058 and 1 more
- NR5A1: ExTRI2 (1 up, 1 down); PMID 12917325
- NR5A2: ExTRI2; PMID 34310734, 37173326
- NRP1: ExTRI2 (1 up, 3 down); PMID 35064377, 32664340, 16289960
- NSD1 (nuclear receptor binding SET domain protein 1): ExTRI2; PMID 25611383
- OCLN: ExTRI2 (8 up, 10 down); PMID 32835592, 32795848, 11432982, 33324396, 22135309, 21480332, 19128033, 34085161 and 13 more
- OGN: ExTRI2 (1 up, 1 down); PMID 27721232, 26885118, 32922434, 12221085
- OPRK1: ExTRI2; PMID 32454946
- OPRM1: ExTRI2 (2 up, 1 down); PMID 23485395, 16299031
- OSR1: ExTRI2; PMID 37642735
- OTUB2 (OTU deubiquitinase, ubiquitin aldehyde binding 2): ExTRI2; PMID 32003539
- OTUD1: ExTRI2 (1 up, 1 down); PMID 29734366, 35280681
- OTUD7B: ExTRI2 (1 up, 1 down); PMID 25907801, 32748687, 26928365
- OVOL2: ExTRI2; PMID 35346238
- P4HA1 (prolyl 4-hydroxylase subunit alpha 1): ExTRI2 (0 up, 2 down); PMID 27120457
- P4HB: ExTRI2; PMID 30968152
- PADI4: ExTRI2 (1 up, 3 down); PMID 24140127, 24198657
- PAGR1: ExTRI2; PMID 23297421, 9336467
- PARD3: ExTRI2; PMID 24244864
- PARP10: ExTRI2; PMID 32060423
- PAX2: ExTRI2 (1 up, 1 down); PMID 22677559, 23437124
- PCK1: ExTRI2 (0 up, 2 down); PMID 21406501
- PCK2: ExTRI2 (0 up, 5 down); PMID 10913132, 20137375, 36358633

Regulator: RELB (RELB proto-oncogene, NF-kB subunit)
